# (Gal)2 (Glc)1 (GlcNAc)2 (LFuc)1
KEGG glycan G06630

## Properties
  Mass: 1057
  Composition: (Gal)2 (Glc)1 (GlcNAc)2 (LFuc)1

## Cross-references
  CCSD
  GlyTouCan: G88194BN
  JCGGDB: JCGG-STR012604
